Reaction: S-adenosyl-L-homocysteine + an (S)-cis-N-methyl-7,8,13,14-tetrahydroprotoberberine + H(+) = S-adenosyl-L-methionine + an (S)-7,8,13,14-tetrahydroprotoberberine
Mass and charge balanced.

The same reaction in each source database:
- MetaCyc: S-adenosyl-L-methionine + an (S)-7,8,13,14-tetrahydroprotoberberine => S-adenosyl-L-homocysteine + an (S)-cis-N-methyl-7,8,13,14-tetrahydroprotoberberine + H+

Names: (S)-tetrahydroprotoberberine N-methyltransferase
EC numbers: 2.1.1.122 ((S)-tetrahydroprotoberberine N-methyltransferase)
Source identifiers: MetaCyc RXN-23969
MetaNetX MNXR200434
